5-methoxy-2-methyl-3-(13-methyltetradecyl)-phenol, 5-methoxy-2-methyl-3-(13-methylpentadecyl)-phenol, 5-methoxy-2-methyl-3-(14-methylpentadecyl)-phenol, 5-methoxy-2-methyl-3-(13-methyltetradecyl)-1,4-benzoquinone and 2 more biosynthetic gene cluster from Streptomyces griseus IFO13350 (MIBiG BGC0003089)

Organism: Streptomyces griseus IFO13350 (NCBI taxon 1911)
Biosynthetic class: PKS, Type III (ketide length 4)
Locus: AB425192.1. Evidence linking the locus to the compound: Heterologous expression [doi:10.1074/jbc.M710461200]; Knock-out studies [doi:10.1074/jbc.M710461200]
Annotation: completeness complete, quality high, entry pending.

Compounds
5-methoxy-2-methyl-3-(13-methyltetradecyl)-phenol: C23H40O2, 348.3028 Da; class Alkylresorcinol/phloroglucinol polyketide; SMILES OC1=C(C)C(CCCCCCCCCCCCC(C)C)=CC(OC)=C1; bioactivity: cell wall; structure evidence: NMR [doi:10.1074/jbc.m710461200]; database ids pubchem:162821049
5-methoxy-2-methyl-3-(13-methylpentadecyl)-phenol: C24H42O2, 362.3185 Da; class Alkylresorcinol/phloroglucinol polyketide; SMILES OC1=CC(OC)=CC(CCCCCCCCCCCCC(C)CC)=C1C; bioactivity: cell wall; structure evidence: NMR [doi:10.1074/jbc.m710461200]
5-methoxy-2-methyl-3-(14-methylpentadecyl)-phenol: C24H42O2, 362.3185 Da; class Alkylresorcinol/phloroglucinol polyketide; SMILES OC1=CC(OC)=CC(CCCCCCCCCCCCCC(C)C)=C1C; bioactivity: cell wall; structure evidence: NMR [doi:10.1074/jbc.m710461200]
5-methoxy-2-methyl-3-(13-methyltetradecyl)-1,4-benzoquinone: C23H38O3, 362.2821 Da; class Alkylresorcinol/phloroglucinol polyketide; SMILES O=C(C(OC)=C1)C(CCCCCCCCCCCCC(C)C)=C(C)C1=O; bioactivity: cell wall; structure evidence: NMR [doi:10.1074/jbc.m710461200]
5-methoxy-2-methyl-3-(13-methylpentadecyl)-1,4-benzoquinone: C24H40O3, 376.2977 Da; class Alkylresorcinol/phloroglucinol polyketide; SMILES O=C(C(OC)=C1)C(CCCCCCCCCCCCC(C)CC)=C(C)C1=O; bioactivity: cell wall; structure evidence: NMR [doi:10.1074/jbc.m710461200]
5-methoxy-2-methyl-3-(14-methylpentadecyl)-1,4-benzoquinone: C24H40O3, 376.2977 Da; class Alkylresorcinol/phloroglucinol polyketide; SMILES O=C(C(OC)=C1)C(CCCCCCCCCCCCCC(C)C)=C(C)C1=O; bioactivity: cell wall; structure evidence: NMR [doi:10.1074/jbc.m710461200]

Genes, in cluster order
BAG12886.1 (841 aa, - strand): putative secreted protein
BAG12887.1 (297 aa, - strand): hypothetical protein. predicted role: biosynthetic, additional; domains ubiA
srsA (BAG12888.1; 350 aa, + strand): type III PKS. predicted role: biosynthetic; domains Chal_sti_synt_N, Chal_sti_synt_C
srsB (BAG12889.1; 177 aa, + strand): methyltransferase. predicted role: biosynthetic, additional
srsC (BAG12890.1; 338 aa, + strand): hydroxylase. predicted role: biosynthetic, additional
BAG12891.1 (64 aa, + strand): putative permease of the major facilitator superfamily

References: doi:10.1074/jbc.M710461200, doi:10.1074/jbc.m710461200